Organism: Shewanella sp. (strain W3-18-1)

Sub-pathway: agmatine from L-arginine
Step 1 of 1: Biosynthetic arginine decarboxylase, gene speA (Sputw3181_2379), UniProt A1RKK8, EC 4.1.1.19
  L-arginine + H(+) = agmatine + CO2 [RHEA:17641]
  Cofactors: Mg(2+), pyridoxal 5'-phosphate
  Function: Catalyzes the biosynthesis of agmatine from arginine.
  Evidence for the pathway: by sequence model

Pathway: agmatine biosynthesis (amine and polyamine biosynthesis) in Shewanella sp. (strain W3-18-1).
